Glycogen
Rattus norvegicus, Comparative Toxicogenomics Database, MeSH D006003

Interactions in context:
- Diethylhexyl Phthalate inhibits the reaction [INS1 protein results in increased abundance of Glycogen] (PMID 28526321)
- INS1 protein results in increased abundance of Glycogen (PMID 19211718)
- INS1 protein results in increased chemical synthesis of Glycogen (PMID 1847587)
- mono-(2-ethylhexyl)phthalate inhibits the reaction [INS1 protein results in increased abundance of Glycogen] (PMID 28526321)
- Rosiglitazone inhibits the reaction [INS1 protein results in increased abundance of Glycogen] (PMID 19211718)

Effects on cell and tissue processes:
- [3,4,5,3',4'-pentachlorobiphenyl affects glycogen metabolic process] which results in decreased abundance of Glycogen, in Hepatocytes (PMID 34848246)
- [Acrylamide affects glycogen metabolic process] which results in decreased abundance of Glycogen, in Liver (PMID 31644924)
- AHR protein affects the reaction [[3,4,5,3',4'-pentachlorobiphenyl affects glycogen metabolic process] which results in decreased abundance of Glycogen], in Hepatocytes (PMID 34848246)
- [[Air Pollutants results in increased abundance of Ozone] which affects glycogen metabolic process] which results in increased abundance of Glycogen, in CA3 Region, Hippocampal (PMID 34790285)
- [ammonium 2,3,3,3-tetrafluoro-2-(heptafluoropropoxy)-propanoate affects glycogen metabolic process] which results in decreased abundance of Glycogen, in Liver (PMID 38583503)
- chebulagic acid inhibits the reaction [[[Streptozocin co-treated with Dietary Fats] affects glycogen metabolic process] which results in decreased abundance of Glycogen], in Liver (PMID 34470562)
- chebulagic acid inhibits the reaction [[[Streptozocin co-treated with Dietary Fats] affects glycogen metabolic process] which results in decreased abundance of Glycogen], in Muscles (PMID 34470562)
- [Cisplatin affects glycogen metabolic process] which results in increased abundance of Glycogen, in Liver (PMID 32860823)
- cyclohexyl carbamic acid 3'-carbamoylbiphenyl-3-yl ester inhibits the reaction [[[Desoxycorticosterone Acetate co-treated with Sodium Chloride] affects glycogen metabolic process] which results in decreased abundance of Glycogen], in Heart Ventricles (PMID 29621749)
- [[Desoxycorticosterone Acetate co-treated with Sodium Chloride] affects glycogen metabolic process] which results in decreased abundance of Glycogen, in Heart Ventricles (PMID 29621749)
- [Dibutyl Phthalate affects glycogen metabolic process] which results in decreased abundance of Glycogen, in Liver (PMID 39631539)
- [[Dietary Fats co-treated with Streptozocin] affects glycogen metabolic process] which results in decreased abundance of Glycogen, in Liver (PMID 36169646)
- [Diethylhexyl Phthalate affects glycogen metabolic process] which results in decreased abundance of Glycogen, in Liver (PMID 30565266)
- diphenyldiselenide inhibits the reaction [[Cisplatin affects glycogen metabolic process] which results in increased abundance of Glycogen], in Liver (PMID 32860823)
- ebselen inhibits the reaction [[Cisplatin affects glycogen metabolic process] which results in increased abundance of Glycogen], in Liver (PMID 32860823)
- eupafolin inhibits the reaction [[[Streptozocin co-treated with Niacinamide] affects glycogen metabolic process] which results in decreased abundance of Glycogen], in Liver (PMID 37566541)
- [[Fructose co-treated with Streptozocin] results in increased glycogen metabolic process] which results in decreased abundance of Glycogen, in Testis (PMID 33823243)
- [[lipopolysaccharide, Escherichia coli O111 B4 co-treated with Galactosamine] affects glycogen metabolic process] which results in decreased abundance of Glycogen, in Liver (PMID 35838105)
- Metformin inhibits the reaction [[[Fructose co-treated with Streptozocin] results in increased glycogen metabolic process] which results in decreased abundance of Glycogen], in Testis (PMID 33823243)
- Metformin inhibits the reaction [[[Streptozocin co-treated with Coconut Oil co-treated with Cholesterol] affects glycogen metabolic process] which results in decreased abundance of Glycogen], in Liver (PMID 31877369)
- nerolidol inhibits the reaction [[[Dietary Fats co-treated with Streptozocin] affects glycogen metabolic process] which results in decreased abundance of Glycogen], in Liver (PMID 36169646)
- [Palmitates affects glycogen metabolic process] which results in decreased abundance of Glycogen, in Hepatocytes, Cell Line (PMID 36627075)
- Plant Extracts inhibits the reaction [[[Streptozocin co-treated with Coconut Oil co-treated with Cholesterol] affects glycogen metabolic process] which results in decreased abundance of Glycogen], in Liver (PMID 31877369)
- purpurin anthraquinone inhibits the reaction [[[lipopolysaccharide, Escherichia coli O111 B4 co-treated with Galactosamine] affects glycogen metabolic process] which results in decreased abundance of Glycogen], in Liver (PMID 35838105)
- Quercetin inhibits the reaction [[[Streptozocin co-treated with Niacinamide] affects glycogen metabolic process] which results in decreased abundance of Glycogen], in Liver (PMID 37566541)
- [Rotenone results in increased glycogen metabolic process] which results in decreased abundance of Glycogen, in Liver (PMID 28374803)
- sodium arsenate promotes the reaction [[Streptozocin affects glycogen metabolic process] which results in increased abundance of Glycogen], in Kidney Cortex, Kidney Tubules, Distal (PMID 30847815)
- [sodium arsenite affects glycogen metabolic process] which results in decreased abundance of Glycogen, in Liver (PMID 34920032)
- [Streptozocin affects glycogen metabolic process] which results in decreased abundance of Glycogen, in Liver (PMID 33817209, 36627075)
- [Streptozocin affects glycogen metabolic process] which results in decreased abundance of Glycogen, in Myocardium (PMID 33817209)
- [Streptozocin affects glycogen metabolic process] which results in decreased abundance of Glycogen, in Muscles (PMID 33817209)
- [Streptozocin affects glycogen metabolic process] which results in increased abundance of Glycogen, in Kidney Cortex, Kidney Tubules, Distal (PMID 30847815)
- [[Streptozocin co-treated with Coconut Oil co-treated with Cholesterol] affects glycogen metabolic process] which results in decreased abundance of Glycogen, in Liver (PMID 31877369)
- [[Streptozocin co-treated with Dietary Fats] affects glycogen metabolic process] which results in decreased abundance of Glycogen, in Liver (PMID 34470562)
- [[Streptozocin co-treated with Dietary Fats] affects glycogen metabolic process] which results in decreased abundance of Glycogen, in Muscles (PMID 34470562)
- [[Streptozocin co-treated with Niacinamide] affects glycogen metabolic process] which results in decreased abundance of Glycogen, in Liver (PMID 37566541)
- [Streptozocin results in increased glycogen metabolic process] which results in decreased abundance of Glycogen, in Liver (PMID 35993117)
- Tribulus extract inhibits the reaction [[Streptozocin affects glycogen metabolic process] which results in decreased abundance of Glycogen], in Liver (PMID 36627075)
- vanillin inhibits the reaction [[[Fructose co-treated with Streptozocin] results in increased glycogen metabolic process] which results in decreased abundance of Glycogen], in Testis (PMID 33823243)
- xanthosine inhibits the reaction [[Palmitates affects glycogen metabolic process] which results in decreased abundance of Glycogen], in Hepatocytes, Cell Line (PMID 36627075)
- [chiglitazar affects regulation of glycogen catabolic process] which affects the abundance of Glycogen, in Liver (PMID 16751799)
- [phoxim affects regulation of glycogen metabolic process] which results in decreased abundance of Glycogen, in Liver (PMID 30090575)
- [phoxim affects regulation of glycogen metabolic process] which results in decreased abundance of Glycogen, in Muscle, Skeletal (PMID 30090575)
- [Tamoxifen affects regulation of glycogen metabolic process] which results in decreased abundance of Glycogen, in Liver (PMID 30672060)
- Vitamin E inhibits the reaction [[phoxim affects regulation of glycogen metabolic process] which results in decreased abundance of Glycogen], in Liver (PMID 30090575)
- Vitamin E inhibits the reaction [[phoxim affects regulation of glycogen metabolic process] which results in decreased abundance of Glycogen], in Muscle, Skeletal (PMID 30090575)
